Type: metabolite

Targets:
P2Y4 receptor [P2ry4] (agonist, partial agonist; pEC50 5.7-5.8; rat; PMID 9647463, 10779375)
P2Y4 receptor [P2RY4] (agonist, partial agonist; pEC50 5.1; human; PMID 10779375)

Ligand: ITP